One subsystem of OptFlux repository model iMG746, a genome-scale metabolic model of an organism that the file does not name: 8 reactions and 5 genes.

- 3-Methyl-2-oxobutanoate + H2O + 5-10-Methylenetetrahydrofolate -> 2-Dehydropantoate + 5-6-7-8-Tetrahydrofolate in the cytoplasm. 3 methyl 2 oxobutanoate hydroxymethyltransferase (EC 2.1.2.11), no gene assigned.
- 2-Dehydropantoate + H + Nicotinamide-adenine-dinucleotide-phosphate--reduced -> Nicotinamide-adenine-dinucleotide-phosphate + R-Pantoate in the cytoplasm. 2 dehydropantoate 2 reductase (EC 1.1.1.169), no gene assigned.
- ATP + R-Pantoate -> ADP + H + 4-phosphopantoate in the cytoplasm. pantothenate synthase (adp-forming), encoded by Mbar_A3255.
- beta-Alanine + ATP + 4-phosphopantoate -> D-4-Phosphopantothenate + AMP + H + Diphosphate in the cytoplasm. Phosphopantothenate synthetase, encoded by Mbar_A3254.
- D-4-Phosphopantothenate + CTP + L-Cysteine -> N--R-4-Phosphopantothenoyl-L-cysteine + CMP + H + Diphosphate in the cytoplasm. phosphopantothenate cysteine ligase (EC 6.3.2.5), encoded by Mbar_A3256.
- N--R-4-Phosphopantothenoyl-L-cysteine + H -> CO2 + Pantetheine-4-phosphate in the cytoplasm. phosphopantothenoylcysteine decarboxylase (EC 4.1.1.36), encoded by Mbar_A3256.
- ATP + H + Pantetheine-4-phosphate -> Dephospho-CoA + Diphosphate in the cytoplasm. pantetheine phosphate adenylyltransferase (EC 2.7.7.3), encoded by Mbar_A2339.
- ATP + Dephospho-CoA -> ADP + Coenzyme-A + H in the cytoplasm. dephospho CoA kinase (EC 2.7.1.24), encoded by Mbar_A0975.

Genes: Mbar_A0975, Mbar_A3256, Mbar_A2339, Mbar_A3254, Mbar_A3255

Subsystem: Coenzyme A Biosynthesis